Dimethylallyl diphosphate biosynthesis in Pseudomonas fluorescens

Class: Isoprenoid biosynthesis

Sub-pathway: dimethylallyl diphosphate from (2E)-4-hydroxy-3-methylbutenyl diphosphate
Step 1 of 1: 4-hydroxy-3-methylbut-2-enyl diphosphate reductase, gene ispH, UniProt P21864, EC 1.17.7.4
  isopentenyl diphosphate + 2 oxidized [2Fe-2S]-[ferredoxin] + H2O = (2E)-4-hydroxy-3-methylbut-2-enyl diphosphate + 2 reduced [2Fe-2S]-[ferredoxin] + 2 H(+) [RHEA:24488]
  dimethylallyl diphosphate + 2 oxidized [2Fe-2S]-[ferredoxin] + H2O = (2E)-4-hydroxy-3-methylbut-2-enyl diphosphate + 2 reduced [2Fe-2S]-[ferredoxin] + 2 H(+) [RHEA:24825]
  Cofactors: [4Fe-4S] cluster
  Evidence for the pathway: by sequence model
